lovastatin nonaketide synthase
KEGG ortholog K20981
Symbol: LOVB
EC: 2.3.1.161

[Reactions catalysed]
9 Malonyl-CoA + 11 NADPH + 10 H+ + S-Adenosyl-L-methionine + Acyl-carrier protein <=> Dihydromonacolin L-[acyl-carrier protein] + 9 CoA + 9 CO2 + 11 NADP+ + S-Adenosyl-L-homocysteine + 6 H2O (R07251)

[Pathways]
Biosynthesis of various other secondary metabolites (map00997)
Metabolic pathways (map01100)
Biosynthesis of secondary metabolites (map01110)

[Modules]
Lovastatin biosynthesis, malonyl-CoA => lovastatin acid (M00893)

[Functional classification]
KEGG Orthology (KO) > Brite Hierarchies > Protein families: metabolism > Polyketide biosynthesis proteins
Enzymes > 2. Transferases > 2.3  Acyltransferases > 2.3.1  Transferring groups other than aminoacyl groups > 2.3.1.161  lovastatin nonaketide synthase
Polyketide biosynthesis proteins > Polyketide synthase (PKS) > Iterative type I PKS > Fungal highly reducing PKS (HR-PKS)

[Cross-references]
GO: 0050637

[References]
Ma SM et al. Complete reconstitution of a highly reducing iterative polyketide synthase. Science 326:589-92 (2009) doi:10.1126/science.1175602
